Reaction: GDP + a beta-D-galactosyl-(1->4)-[alpha-L-fucosyl-(1->3)]-N-acetyl-beta-D-glucosaminyl derivative = GDP-beta-L-fucose + a beta-D-galactosyl-(1->4)-N-acetyl-beta-D-glucosaminyl derivative
Not balanced or not checked.

The same reaction in each source database:
- MetaCyc: GDP-beta-L-fucose + a type 2 histo-blood group antigen precursor disaccharide => a Lewis x epitope + H+ + GDP
- Rhea: a beta-D-galactosyl-(1->4)-N-acetyl-beta-D-glucosaminyl derivative + GDP-beta-L-fucose = a beta-D-galactosyl-(1->4)-[alpha-L-fucosyl-(1->3)]-N-acetyl-beta-D-glucosaminyl derivative + GDP + H(+)

Names: 4-galactosyl-N-acetylglucosaminide 3-alpha-L-fucosyltransferase
EC numbers: 2.4.1.152 (4-galactosyl-N-acetylglucosaminide 3-alpha-L-fucosyltransferase)
Source identifiers: MetaCyc GALACTOSIDE-3-FUCOSYLTRANSFERASE-RXN, Rhea 14257
MetaNetX MNXR115898
